RAB10 (RAB10, member RAS oncogene family)
Homo sapiens, PhosphoSitePlus regulatory sites

Protein type: G protein; G protein, monomeric; G protein, monomeric, Rab
UniProt: P61026

Modified sites with a known effect (1):
- T73 phosphorylation: AGQERFHtITTSYYR | domain Ras | function: molecular association, regulation; intracellular localization | process: autophagy, inhibited | protein binding: GDI2 (disrupted); GDI1 (disrupted); VPS13C (induced); EHBP1L1 (induced) | PMID 32853409; 34515301; 38358348
